Organism: Escherichia coli K-12 MG1655
Source: ECMDB

Proteins
Alanyl-tRNA synthetase (alaS, b2697, P00957); Arginyl-tRNA synthetase (argS, b1876, P11875); Asparaginyl-tRNA synthetase (asnS, b0930, P0A8M0); Aspartyl-tRNA synthetase (aspS, b1866, P21889); Cysteinyl-tRNA synthetase (cysS, b0526, P21888); Glutaminyl-tRNA synthetase (glnS, b0680, P00962); Glutamyl-tRNA synthetase (gltX, b2400, P04805); Glycyl-tRNA synthetase alpha subunit (glyQ, b3560, P00960); Glycyl-tRNA synthetase beta subunit (glyS, b3559, P00961); Histidyl-tRNA synthetase (hisS, b2514, P60906); Isoleucyl-tRNA synthetase (ileS, b0026, P00956); Leucyl-tRNA synthetase (leuS, b0642, P07813); Lysyl-tRNA synthetase, heat inducible (lysU, b4129, P0A8N5); Methionyl-tRNA synthetase (metG, b2114, P00959); Phenylalanyl-tRNA synthetase alpha chain (pheS, b1714, P08312); Phenylalanyl-tRNA synthetase beta chain (pheT, b1713, P07395); Prolyl-tRNA synthetase (proS, b0194, P16659); Seryl-tRNA synthetase (serS, b0893, P0A8L1); Threonine/serine transporter tdcC (tdcC, ECDH10B_3290, B1XGT1); Tryptophanyl-tRNA synthetase (trpS, b3384, P00954); Tyrosyl-tRNA synthetase (tyrS, b1637, P0AGJ9); Valyl-tRNA synthetase (valS, b4258, P07118)

Metabolites
ADP; Adenosine monophosphate; Adenosine triphosphate; Glycine; Hydrogen ion; L-Alanine; L-Arginine; L-Asparagine; L-Aspartic acid; L-Cysteine; L-Glutamate; L-Glutamine; L-Histidine; L-Isoleucine; L-Leucine; L-Lysine; L-Methionine; L-Phenylalanine; L-Proline; L-Serine; L-Threonine; L-Tryptophan; L-Tyrosine; L-Valine; Pyrophosphate

Pathway: tRNA Charging 2 (PW000803)